krm (ZFIN:ZDB-GENE-070117-2154)
GO-CAM causal activity model. Organism: Danio rerio.

Annotated activities:
- ZDB-GENE-070117-2154 acts causally upstream of or within pectoral fin development [mutant phenotype: PMID 9007245]